MNXR204239: reaction in the MetaNetX namespace

Reaction: Arabinan (MNXM1563915) [side 1] = Arabinan (MNXM1563915) [side 2]
Mass and charge balanced. Transport between compartments.
Compounds:
- Arabinan (MNXM1563915; vmhM:arabinan101), C15H24O12*2, charge 0, SMILES [*]C[C@@H]1O[C@@H](OC[C@@H]2O[C@@H](O[*])[C@H](O)[C@H]2O[C@@H]2O[C@@H](CO)[C@H](O)[C@H]2O)[C@H](O)[C@H]1O

The same reaction in each source database:
- VMH ARABINAN101tex: Arabinan [extracellular] => Arabinan [periplasm]
